Organism: Rhodopseudomonas palustris (strain TIE-1)

Sub-pathway: L-valine from pyruvate
Step 2 of 4: Ketol-acid reductoisomerase (NADP(+)), gene ilvC (Rpal_2246), UniProt B3QCW2, EC 1.1.1.86
  (2R)-2,3-dihydroxy-3-methylbutanoate + NADP(+) = (2S)-2-acetolactate + NADPH + H(+) [RHEA:22068]
  (2R,3R)-2,3-dihydroxy-3-methylpentanoate + NADP(+) = (S)-2-ethyl-2-hydroxy-3-oxobutanoate + NADPH + H(+) [RHEA:13493]
  Cofactors: Mg(2+)
  Evidence for the pathway: by sequence model
Step 3 of 4: Dihydroxy-acid dehydratase, gene ilvD (Rpal_1648), UniProt B3Q6A0, EC 4.2.1.9
  (2R)-2,3-dihydroxy-3-methylbutanoate => 3-methyl-2-oxobutanoate + H2O [RHEA:24809]
  (2R,3R)-2,3-dihydroxy-3-methylpentanoate => (S)-3-methyl-2-oxopentanoate + H2O [RHEA:27694]
  Cofactors: [2Fe-2S] cluster, Mg(2+)
  Evidence for the pathway: by sequence model

Pathway: L-valine biosynthesis (amino-acid biosynthesis) in Rhodopseudomonas palustris (strain TIE-1).
